Ldha (MGI:MGI:96759)
Organism: Mus musculus
Type: Gene Ontology causal activity model

Annotated activities:
- Ldha has L-lactate dehydrogenase (NAD+) activity [direct assay: PMID 7323947]
- Ldha has lactate dehydrogenase activity; occurs in spleen [mutant phenotype: PMID 8224816]
- Ldha has lactate dehydrogenase activity; occurs in liver [mutant phenotype: PMID 8224816]
- Ldha has lactate dehydrogenase activity; occurs in erythrocyte [mutant phenotype: PMID 8224816]
- Ldha acts causally upstream of or within pyruvate fermentation to lactate [curator inference: PMID 7323947]
- Ldha acts causally upstream of or within pyruvate fermentation to lactate (occurs in erythrocyte) [mutant phenotype: PMID 8224816]
Other statements:
- L-lactate dehydrogenase (NAD+) activity
- Ldha (located in cytosol (part of sympathetic nervous system; part of neuron)) [direct assay: PMID 11980919]
- Ldha (located in mitochondrion) [high throughput direct assay: PMID 18614015]
- Ldha (located in sperm fibrous sheath (part of sperm)) [direct assay: PMID 16687649]